Category: Protein kinase superfamily, Tyr protein kinase
Organism: Homo sapiens
Source: UniProt family, family

Members (90):
AATK, ABL1, ABL2, ALK, AXL, BLK, BMX, BTK, CSF1R, CSK, DDR1, DDR2, EGFR, EPHA1, EPHA10, EPHA2, EPHA3, EPHA4, EPHA5, EPHA6, EPHA7, EPHA8, EPHB1, EPHB2, EPHB3, EPHB4, EPHB6, ERBB2, ERBB3, ERBB4, FER, FES, FGFR1, FGFR2, FGFR3, FGFR4, FGR, FLT1, FLT3, FLT4, FRK, FYN, HCK, IGF1R, INSR, INSRR, ITK, JAK1, JAK2, JAK3
KDR, KIT, LCK, LMTK2, LMTK3, LTK, LYN, MATK, MERTK, MET, MST1R, MUSK, NTRK1, NTRK2, NTRK3, PDGFRA, PDGFRB, PTK2, PTK2B, PTK6, PTK7, RET, ROR1, ROR2, ROS1, RYK, SRC, SRMS, STYK1, SYK, TEC, TEK, TIE1, TNK1, TNK2, TXK, TYK2, TYRO3, YES1, ZAP70